Sco-GEM: Citrate cycle (TCA cycle)
Organism: Streptomyces coelicolor A3(2)
3 reactions and 6 genes.
The model file names no subsystems; reactions are grouped by the subsystem or pathway that their identifiers have in BiGG, VMH, KEGG or MetaCyc, so a group may be only a fragment of its pathway.

1. succinate:quinone oxidoreductase (SUCD9), EC 1.3.5.1
   Quinone + Succinate ⇌ Fumarate + Hydroquinone  (cytoplasm)
   Genes: (SCM10.10c or sdhB or SCO5106) and (sdhA or sdhA or sdhA or SC4B10.10c)

2. R03316 (3CTHPPT), EC 1.2.4.2
   3-Carboxy-1-hydroxypropyl-ThPP + Enzyme N6-(lipoyl)lysine + H+ ⇌ [Dihydrolipoyllysine-residue succinyltransferase] S-succinyldihydrolipoyllysine + Thiamine diphosphate  (cytoplasm)
   Genes: kgd

3. R00621 (r0163), EC 1.4.3.6
   2-Oxoglutarate + H+ + Thiamine diphosphate → 3-Carboxy-1-hydroxypropyl-ThPP + CO2  (cytoplasm)
   Genes: kgd